Caption: Gene expression profiles of the DEGs annotated to phenylpropanoid and flavonoid biosynthesis pathways in wild soybean under salt and alkali stress. Heatmap shows log2(fold change), with red and blue indicating high and low expression, respectively. Key enzymes include PAL, phenylalanine ammonia lyase; 4CL, 4-coumaroyl CoA ligase; HCT, shikimate O-hydroxycinnamoyltransferase; CAD, cinnamyl-alcohol dehydrogenase; COMT, caffeic acid 3-O-methyltransferase; UGT72E, coniferyl-alcohol glucosyltransferase; F6H, flavonoid 6-hydroxylase; F3H, flavanone 3 -hydroxylase; F3’5’H, flavonoid 3’,5’-hydroxylase; CHS, chalcone isomerase; CHI, chalcone isomerase; FLS, flavonol synthase; CYP81E, isoflavone 2’-and 3’-hydroxylases
Paper: Root-centered sodium sequestration and transcriptomic regulation under salt and alkali stress in wild soybean (Glycine soja). Meng Wang, et al. Front Plant Sci. 2025;16(NA). PMC12488681, F5
Pathway figure: Gene expression profiles of the DEGs annotated to phenylpropanoid and flavonoid biosynthesis pathways in wild soybean under salt and alkali stress
